iAF1260: Glycolysis/Gluconeogenesis
Organism: Escherichia coli str. K-12 substr. MG1655
22 reactions and 32 genes.

reaction | equation | compartment | EC | gene rule | PMID
ENO: Enolase | D-Glycerate 2-phosphate ⇌ H2O + Phosphoenolpyruvate | cytosol | 4.2.1.11 | eno [b2779] | -
PYK: Pyruvate kinase | ADP + H+ + Phosphoenolpyruvate → ATP + Pyruvate | cytosol | 2.7.1.40 | pykA [b1854] or pykF [b1676] | -
PDH: Pyruvate dehydrogenase | CoA + NAD+ + Pyruvate → Acetyl-CoA + CO2 + NADH | cytosol | 1.8.1.4, 1.2.1.51, 1.2.4.1, 2.3.1.12 | aceE [b0114] and aceF [b0115] and lpd [b0116] | -
PPS: Phosphoenolpyruvate synthase | ATP + H2O + Pyruvate → AMP + 2 H+ + Phosphoenolpyruvate + Phosphate | cytosol | 2.7.9.2 | ppsA [b1702] | -
G1PPpp: Glucose-1-phosphatase | D-Glucose 1-phosphate + H2O → D-Glucose + Phosphate | periplasm | 3.1.3.10 | agp [b1002] | -
PGM: Phosphoglycerate mutase | D-Glycerate 2-phosphate ⇌ 3-Phospho-D-glycerate | cytosol | 5.4.2.1, 5.4.2.11, 5.4.2.12 | gpmM [b3612] or ytjC [b4395] or gpmA [b0755] | -
PGK: Phosphoglycerate kinase | 3-Phospho-D-glycerate + ATP ⇌ 3-Phospho-D-glyceroyl phosphate + ADP | cytosol | 2.7.2.3 | pgk [b2926] | -
GAPD: Glyceraldehyde-3-phosphate dehydrogenase | Glyceraldehyde 3-phosphate + NAD+ + Phosphate ⇌ 3-Phospho-D-glyceroyl phosphate + H+ + NADH | cytosol | 1.2.1.12, 1.2.1.59 | gapA [b1779] | -
F6PA: Fructose 6-phosphate aldolase | D-Fructose 6-phosphate ⇌ Dihydroxyacetone + Glyceraldehyde 3-phosphate | cytosol | 4.1.2 | fsaA [b0825] or fsaB [b3946] | -
FBA: Fructose-bisphosphate aldolase | D-Fructose 1,6-bisphosphate ⇌ Dihydroxyacetone phosphate + Glyceraldehyde 3-phosphate | cytosol | 4.1.2.13 | ydjI [b1773] or fbaB [b2097] or fbaA [b2925] | -
TPI: Triose-phosphate isomerase | Dihydroxyacetone phosphate ⇌ Glyceraldehyde 3-phosphate | cytosol | 5.3.1.1 | tpiA [b3919] | -
FBP: Fructose-bisphosphatase | D-Fructose 1,6-bisphosphate + H2O → D-Fructose 6-phosphate + Phosphate | cytosol | 3.1.3.11 | glpX [b3925] or fbp [b4232] | -
PGI: Glucose-6-phosphate isomerase | D-Glucose 6-phosphate ⇌ D-Fructose 6-phosphate | cytosol | 5.3.1.9 | pgi [b4025] | -
PFK: Phosphofructokinase | ATP + D-Fructose 6-phosphate → ADP + D-Fructose 1,6-bisphosphate + H+ | cytosol | 2.7.1.11 | pfkA [b3916] or pfkB [b1723] | -
G6PP: Glucose-6-phosphate phosphatase | D-Glucose 6-phosphate + H2O → D-Glucose + Phosphate | cytosol | 3.1.3.9, 3.1.3.58 | ybiV [b0822] | -
HEX1: Hexokinase (D-glucose:ATP) | ATP + D-Glucose → ADP + D-Glucose 6-phosphate + H+ | cytosol | 2.7.1.1, 2.7.1.2 | glk [b2388] | -
GLDBRAN2: Glycogen debranching enzyme (bglycogen -> glycogen) | Branching glycogen → Glycogen | cytosol | 2.4.1.18 | glgX [b3431] | -
GLBRAN2: 1,4-alpha-glucan branching enzyme (glycogen -> bglycogen) | Glycogen → Branching glycogen | cytosol | 2.4.1.18 | glgB [b3432] | -
GLCP2: Glycogen phosphorylase | Branching glycogen + Phosphate → D-Glucose 1-phosphate | cytosol | 2.4.1.1 | glgP [b3428] or malP [b3417] | -
GLGC: Glucose-1-phosphate adenylyltransferase | ATP + D-Glucose 1-phosphate + H+ → ADPglucose + Diphosphate | cytosol | 2.7.7.27 | glgC [b3430] | -
GLCS1: Glycogen synthase (ADPGlc) | ADPglucose → ADP + Glycogen + H+ | cytosol | 2.4.1.21 | glgA [b3429] | -
GLCP: Glycogen phosphorylase | Glycogen + Phosphate → D-Glucose 1-phosphate | cytosol | - | malP [b3417] or glgP [b3428] | -

Genes: eno, fsaA, fsaB, ydjI, fbaB, fbaA, glpX, fbp, agp, ybiV, gapA, glgX, glgC, glgB, malP, glgP, glgA, glk, aceE, aceF, lpd, pgi, pgk, gpmM, ytjC, gpmA, pfkA, pfkB, ppsA, pykA, pykF, tpiA